A biosynthetic gene cluster
Organism: Streptomyces sp. NRRL S-325 (NCBI taxon 1463899)
Biosynthetic class: NRPS, Type I; PKS
Locus: BK010707.1
Annotation: completeness unknown, quality questionable.

Genes, in cluster order
- ctg16_12 (DAC80533.1): hypothetical protein
- ctg16_13 (DAC80534.1): multi-component regulatory system-2 protein
- ctg16_14 (DAC80535.1): putative ATP/GTP-binding protein
- ctg16_15 (DAC80536.1): hypothetical protein. predicted role: biosynthetic, additional
- ctg16_16 (DAC80537.1): cytochrome P450. predicted role: biosynthetic, additional; domains p450
- ctg16_17 (DAC80538.1): enoyl-CoA hydratase. predicted role: biosynthetic, additional; domain order ECH
- ctg16_18 (DAC80539.1): TauD. predicted role: biosynthetic, additional; domain order TauD
- ctg16_19 (DAC80540.1): nrps. predicted role: biosynthetic; domain order AMP-binding - PP-binding - Condensation_LCL - AMP-binding - PCP - PKS_KS(Hybrid-KS) - PKS_KR - PP-binding - Thioesterase
- ctg16_20 (DAC80541.1): NRPS/PKS. predicted role: biosynthetic; domain order Condensation_LCL - AMP-binding - PCP - Thioesterase

References: doi:10.1101/445270, doi:10.1038/s41589-019-0400-9

This cluster makes detoxin S1 (MIBiG BGC0001840).

Compounds
- detoxin S1: C28H43N3O6, 517.3152 Da; class Depsipeptide; SMILES O=C(CCCCCC)N[C@H](C(O[C@@H](CC(O)=O)[C@]1([H])CCCN1C([C@@H](N)C(C)C)=O)=O)CC2=CC=CC=C2; structure evidence: MS/MS [doi:10.1101/445270, doi:10.1038/s41589-019-0400-9]